Organism: Nitrobacter winogradskyi Nb-255
Source: RegPrecise 3
Regulator type: RNA regulatory element
Size: 4 genes in 3 operons
Method: comparative genomics reconstruction; positions are relative to the first gene's start codon

Regulated operons:
Operon metE
  Element: ATAGGATGGGGGGTC... at -338 (score 131.9)
  metE (Nwi_2890): 5-methyltetrahydropteroyltriglutamate--homocysteine methyltransferase (EC 2.1.1.14)
Operon nrdA-nrdB
  Element: TACTAAATATAGTGG... at -336 (score 118)
  nrdA (Nwi_2888): Ribonucleotide reductase of class Ia (aerobic), alpha subunit (EC 1.17.4.1)
  nrdB (Nwi_2887): Ribonucleotide reductase of class Ia (aerobic), beta subunit (EC 1.17.4.1)
Operon btuB
  Element: CCAAACAGATCGGCG... at -324 (score 132.6)
  btuB (Nwi_2219): Outer membrane vitamin B12 receptor BtuB

Regulon: Cobalamin regulon
Biological process: Cobalamin biosynthesis
Effector: Adenosylcobalamin
Regulator family: RF00174
Regulog: Cobalamin - Rhizobiales
